Organism: Bos taurus
Source: CORUM 5.0

Subunits:
1. AIPL1
2. PDE6A

Complex: AIPL1-PDE6A complex